Notch4 (MGI:MGI:107471)
GO-CAM causal activity model. Organism: Mus musculus.

Annotated activities:
- Notch4 has Notch binding; input Notch1 [physical interaction: PMID 24667410]
- Notch4 acts causally upstream of or within regulation of protein localization [direct assay: PMID 24667410]
- Notch4 acts causally upstream of or within positive regulation of angiogenesis [mutant phenotype: PMID 24667410]
- Notch4 acts causally upstream of or within positive regulation of aorta morphogenesis [mutant phenotype: PMID 18952909]
- Notch4 acts causally upstream of or within negative regulation of Notch signaling pathway [direct assay: PMID 24667410]
- Notch4 acts causally upstream of or within regulation of protein processing [direct assay: PMID 24667410]
- Notch4 acts causally upstream of or within venous blood vessel morphogenesis [mutant phenotype: PMID 18952909]
- Notch4 acts causally upstream of or within regulation of Notch signaling pathway [genetic interaction: PMID 24667410]
- Notch4 has protein binding; input Egfl7 [physical interaction: PMID 20947685]
- Notch4 has protein binding; input Dll4 [physical interaction: PMID 20947685]
- Notch4 has protein binding; input Rbpj [physical interaction: PMID 9111338]
Other statements:
- Notch4 (located in cytoplasmic vesicle) [direct assay: PMID 24667410]
- Notch4 (located in endoplasmic reticulum) [direct assay: PMID 24667410]